ORM2 (Homo sapiens): relations recorded in Comparative Toxicogenomics Database
This database curates links between chemicals and genes. Its gene-to-gene pairs are inferred by rule, often only because both genes are linked to the same chemical, so the cited papers may not show a direct effect.

ORM2 has its state changed by ABCB1 [PMID 23896426, 25728017]; ABCG2 [PMID 23896426, 37660740]; ADCYAP1 [PMID 8946472, 19926922]; ADCYAP1R1 [PMID 8946472, 19926922]; ADIPOQ [PMID 8946472, 19081562]; AKR1C4 [PMID 8946472, 21570127]; ALAD [PMID 16341691, 19515364, 20510440, 23896426, 30025905, 30081045]; ALDH2 [PMID 23896426, 28212632]; BACH1 [PMID 23896426, 36096218]; BMP2 [PMID 8946472, 20639315, 23313114]; CA1 [PMID 23720494, 23896426]; CGA [PMID 8946472, 20926582]; CGB3 [PMID 8946472, 16085667, 18191855, 18832102, 19368227, 19541795 and 12 more]; CGB5 [PMID 8946472, 16085667, 18191855, 18832102, 19368227, 19541795 and 12 more]; CGB8 [PMID 8946472, 16085667, 18191855, 18832102, 19368227, 19541795 and 12 more]; CRH [PMID 8946472, 17170093]; CX3CL1 [PMID 8946472, 18292196]; CYP11A1 [PMID 8946472, 11502818, 15819722]; EGF [PMID 1502195, 23896426]; ESR1 [PMID 23896426, 31689473]; F2 [PMID 8946472, 22207716]; F2R [PMID 8946472, 22207716]; F2RL3 [PMID 8946472, 22207716]; FGF9 [PMID 8946472, 22798350, 22872763]; FSHB [PMID 8946472, 17099214, 17656051, 18325989, 18511507, 18535249 and 13 more].
ORM2 has its state changed by GCLC [PMID 23896426]; GCLM [PMID 23896426, 25728017]; GNRH1 [PMID 8946472, 19261682]; GSTA1 [PMID 8946472, 23650189]; GSTA3 [PMID 8946472, 18426392, 23650189]; GSTT1 [PMID 23896426, 25728017]; HECTD4 [PMID 23896426, 28212632]; HSD3B1 [PMID 8946472, 16054388]; HSPA1B [PMID 16513158, 23896426]; IFNA1 [PMID 16005709, 23896426]; IFNA13 [PMID 16005709, 23896426]; IFNG [PMID 19306086, 23896426]; IGF1 [PMID 8946472, 17656051, 19081562, 21239528, 21315524, 21885231 and 3 more]; IL1A [PMID 1502195, 9278552, 23896426]; IL1B [PMID 1502195, 23896426]; IL6 [PMID 16513158, 20471814, 21333594, 23896426]; LEP [PMID 8946472, 10965932, 19849856, 23896426]; LEPR [PMID 8946472, 19849856]; LHB [PMID 8946472, 16740971, 17154301, 19617652, 19926922, 21220312 and 7 more]; MCOLN1 [PMID 20864526, 23896426]; MIR182 [PMID 22045813, 23896426]; MIR183 [PMID 22045813, 23896426]; MIR96 [PMID 22045813, 23896426]; MT1A [PMID 22995156, 23896426]; MT2A [PMID 20303360, 21328412, 22005883, 23896426].
ORM2 has its state changed by MYL2 [PMID 23896426, 28212632]; NAMPT [PMID 8946472, 23315983]; NBDY [PMID 23720494, 23896426]; NGB [PMID 19154338, 23896426]; NOG [PMID 8946472, 20639315]; NR5A1 [PMID 8946472, 20045459]; PAEP [PMID 8946472, 15852231]; PAPPA [PMID 8946472, 20130263]; POMC [PMID 8946472, 19489000, 21332028]; PPCDC [PMID 23720494, 23896426]; PRL [PMID 8946472, 12650681]; PSEN1 [PMID 21239495, 23896426]; RAD50 [PMID 8946472, 21520325]; SLC11A2 [PMID 12388109, 19306086, 22562489, 23896426, 25483413, 28904291]; SLC30A1 [PMID 18615482, 23896426]; SLC30A2 [PMID 17065149, 17126599, 17349999, 19494234, 19496757, 23896426]; SLC30A3 [PMID 17349999, 23896426]; SLC30A5 [PMID 17234632, 23896426]; SLC30A8 [PMID 16984975, 23896426]; SLC39A1 [PMID 11301334, 12888280, 14525987, 15322118, 17126599, 23896426 and 1 more]; SLC39A14 [PMID 23896426, 28904291]; SLC39A4 [PMID 12801924, 14709598, 15322118, 17126599, 17202136, 23896426]; SLC39A6 [PMID 12839489, 17126599, 18272141, 23896426]; SLC39A8 [PMID 18390834, 22345571, 23896426, 26102734, 34822840]; SLC47A1 [PMID 23896426, 27871888].
ORM2 has its state changed by SLC47A2 [PMID 23896426, 27871888]; SLC4A7 [PMID 17687451, 23896426]; SLC8A1 [PMID 10329968, 23896426]; SMAD2 [PMID 8946472]; SMAD3 [PMID 8946472]; STIM1 [PMID 23896426, 24953315]; TGFB1 [PMID 8946472, 18511507]; TNF [PMID 7532385, 8946472, 16513158, 16891052, 19092986, 19306086 and 2 more]; TRPC1 [PMID 23896426, 24953315]; TRPM7 [PMID 23896426, 30770447, 32080757]; TRPV5 [PMID 23896426, 23968883]; TRPV6 [PMID 21146870, 23896426, 23968883]; VDR [PMID 19515364, 20692022, 23433214, 23896426]; VIP [PMID 8946472, 19926922].
ORM2 is affected by 2,3,7,8-tetrachlorodibenzodioxine [PMID 21632981, 21889950]; CGP 52608 [PMID 28238834]; O-methyleugenol [PMID 32234424]; Zinc deficiency; all-trans-retinoic acid [PMID 33167477]; belinostat [PMID 26272509]; benzo[a]pyrene [PMID 32234424]; bisphenol A [PMID 30903817]; cadmium atom; calcitriol [PMID 21592394]; chlorpromazine [PMID 8946472]; copper(II) sulfate [PMID 19549813]; cyclosporin A [PMID 20106945, 25562108]; dipyridamole [PMID 8946472]; disopyramide [PMID 8946472]; entinostat [PMID 26272509]; ethanol [PMID 23378141]; folic acid [PMID 21867686, 23378141]; imipramine; lead(0); lidocaine [PMID 8946472]; methadone [PMID 8946472]; methylmercury chloride [PMID 28001369]; nickel atom; panobinostat [PMID 26272509].
ORM2 is affected by phenylmercury acetate [PMID 26272509]; progesterone [PMID 8946472]; quercetin [PMID 21632981]; silicon dioxide [PMID 25895662]; sodium arsenite [PMID 29301061]; testosterone [PMID 21592394]; ursodeoxycholic acid [PMID 18422935]; valproic acid [PMID 28001369, 29154799].
ORM2 is in a complex with RORA.